MNXR99967: (Gal)3 (Glc)1 (GlcNAc)1 (LFuc)1 (Cer)1 exchange

Reaction: (Gal)3 (Glc)1 (GlcNAc)1 (LFuc)1 (Cer)1 (MNXM163059) [side 1] = (Gal)3 (Glc)1 (GlcNAc)1 (LFuc)1 (Cer)1 (MNXM163059) [side 2]
Mass and charge balanced. Transport between compartments.

The same reaction in each source database:
- BiGG EX_galfuc12gal14acglcgalgluside_cho_e ((Gal)3 (Glc)1 (GlcNAc)1 (LFuc)1 (Cer)1 exchange): (Gal)3 (Glc)1 (GlcNAc)1 (LFuc)1 (Cer)1 [model boundary] = (Gal)3 (Glc)1 (GlcNAc)1 (LFuc)1 (Cer)1 [extracellular]
- BiGG GALFUC12GAL14ACGLCGALGLUSIDEte_cho (Blood group intracellular transport): (Gal)3 (Glc)1 (GlcNAc)1 (LFuc)1 (Cer)1 [cytosol] = (Gal)3 (Glc)1 (GlcNAc)1 (LFuc)1 (Cer)1 [extracellular]
- BiGG GALFUC12GAL14ACGLCGALGLUSIDEtg_cho (Blood group intracellular transport): (Gal)3 (Glc)1 (GlcNAc)1 (LFuc)1 (Cer)1 [cytosol] = (Gal)3 (Glc)1 (GlcNAc)1 (LFuc)1 (Cer)1 [Golgi]
